Reaction: 1-20:5(5Z,8Z,11Z,14Z,17Z)-2-lysophosphatidylethanolamine (MNXM1091657) + (5Z,8Z,11Z,14Z)-eicosatetraenoate (MNXM1107770) = Phosphatidylethanolamine(20:5(5Z,8Z,11Z,14Z,17Z)/20:4(5Z,8Z,11Z,14Z)) (MNXM1093907) + H2O (WATER)
Not balanced or not checked.

The same reaction in each source database:
- BiGG: H+ + Arachidonic acid + 1-20:5(5Z,8Z,11Z,14Z,17Z)-2-lysophosphatidylethanolamine = H2O H2O + Phosphatidylethanolamine(20:5(5Z,8Z,11Z,14Z,17Z)/20:4(5Z,8Z,11Z,14Z))

Names: Phospholipase A2 (20:5(5Z,8Z,11Z,14Z,17Z)/20:4(5Z,8Z,11Z,14Z)) (phosphatidylethanolamine)

Source identifiers: BiGG PLA2PE_EPA_ARA_c
MetaNetX MNXR160956
